Olfr137 (MGI:MGI:2177520)
Organism: Mus musculus
Type: Gene Ontology causal activity model

Annotated activities:
- Or2j3 acts causally upstream of or within sensory perception of smell [PMID 14611657]
- Or2j3 acts causally upstream of or within G protein-coupled receptor signaling pathway [PMID 14611657]
- Or2j3 has olfactory receptor activity [PMID 14611657]
Other statements:
- Or2j3 (located in membrane) [PMID 14611657]